Organism: Schizosaccharomyces pombe
Source: Gene Ontology annotations (PomBase)

Activated targets (1):
- lsk1 (SPAC2F3.15), P-TEFb-associated cyclin-dependent protein kinase Lsk1: target of cyclin-dependent protein serine/threonine kinase activator activity, mutant phenotype, PMID 17502918; target of cyclin-dependent protein serine/threonine kinase activator activity, mutant phenotype, during or as part of positive regulation of conjugation with cellular fusion, PMID 20605454

Protein: lsc1
Regulator gene: SPBC530.13, Lsk1 associated cyclin
